CARD6
Organism: Homo sapiens
Identifier: Q9BX69
Protein name: Caspase recruitment domain-containing protein 6

Regulation collected from pathway and interaction resources:
1. RIPK2 (Receptor-interacting serine/threonine-protein kinase 2) acts on CARD6 [DeathDomain, HINT, HPRD, InnateDB, PhosphoPoint; PMID 12775719, 16418290]
2. Binding partners, no direction known: CARD8 [DeathDomain, InnateDB; PMID 12775719]; NLRP1 [DeathDomain, InnateDB; PMID 12775719]; NOD1 [DeathDomain, HPRD, InnateDB; PMID 12775719]

Intercellular roles and location: intracellular